Reaction: H2O + S-(2-Hydroxyacyl)glutathione <-> Reduced glutathione + 2-Hydroxycarboxylate (SABIO-RK)